Gene cluster studied by experiment.
Organism: Microbulbifer sp. JAM-3301
Genome: AB669415, 174-4818
Loci: sacA-pfk-inu
Evidence: SDS-PAGE, enzyme activity assay
PMID: 22286980

Genes in order:

sacA, 1-1458 (+): CAZyme, GH32
pfk, 1469-2422 (+): signal transduction protein, PfkB
inu, 2426-4645 (+): CAZyme, GH32

Together, these records describe fructan degradation locus of Microbulbifer sp. JAM-3301 (PUL0581).